LINC02154 (Homo sapiens): relations recorded in Comparative Toxicogenomics Database

LINC02154 is affected by S-(1,2-dichlorovinyl)-L-cysteine [PMID 35811015]; lipopolysaccharide [PMID 35811015].